SCGB3A2 (Homo sapiens): relations recorded in Comparative Toxicogenomics Database
This database curates links between chemicals and genes. Its gene-to-gene pairs are inferred by rule, often only because both genes are linked to the same chemical, so the cited papers may not show a direct effect.

SCGB3A2 has its expression controlled by NOG [PMID 27188386].
SCGB3A2 is affected by Lactic Acid [PMID 30851411]; aflatoxin B1 [PMID 27153756]; all-trans-retinoic acid [PMID 31600526]; belinostat [PMID 26272509, 27188386]; benzo[a]pyrene [PMID 27901495]; bis(2-ethylhexyl) phthalate [PMID 31163220]; carbamazepine [PMID 25979313]; cyclosporin A [PMID 27989131]; dorsomorphin [PMID 27188386]; entinostat [PMID 26272509, 27188386]; methylmercury chloride [PMID 28001369]; panobinostat [PMID 26272509, 27188386]; paracetamol [PMID 26690555]; trichostatin A [PMID 24935251, 26272509, 27188386]; valproic acid [PMID 23179753, 23527032, 24383497, 24935251, 25979313, 26272509 and 2 more].